6-nitrochrysene
Mesocricetus auratus, Comparative Toxicogenomics Database, MeSH C035986

6-nitrochrysene results in increased expression of mRNA:
- CYP1A1 (PMID 9708878)

6-nitrochrysene results in increased expression of protein:
- CYP1A1 (PMID 9708878)
